MNXR206520: reaction in the MetaNetX namespace

Reaction: NADH + 3-oxo-cis,cis-5,8-tetradecadienoyl-CoA + H(+) = 3(S)-hydroxy-5Z,8Z-tetradecadienoyl-CoA + NAD(+)
Mass and charge balanced.
Compounds:
- NADH (MNXM10; chebi:57945), C21H27N7O14P2, charge -2, SMILES NC(=O)C1=CN([C@@H]2O[C@H](COP(=O)([O-])OP(=O)([O-])OC[C@H]3O[C@@H](N4C=NC5=C4N=CN=C5N)[C@H](O)[C@@H]3O)[C@@H](O)[C@H]2O)C=CC1
- 3-oxo-cis,cis-5,8-tetradecadienoyl-CoA (MNXM1560317; vmhM:CE2424), C35H52N7O18P3S, charge -4, SMILES CCCCC/C=C/C/C=C/CC(=O)CC(=O)SCCN=C([O-])CCN=C([O-])[C@@H](O)C(C)(C)COP(=O)(O)OP(=O)(O)OC[C@@H]1O[C@H](N2C=NC3=C(N)N=CN=C32)[C@@H](O)[C@H]1OP(=O)([O-])[O-]
- H(+) (MNXM1; mnx:PROTON), H, charge 1, SMILES [H+]
- 3(S)-hydroxy-5Z,8Z-tetradecadienoyl-CoA (MNXM1560315; vmhM:CE2417), C35H54N7O18P3S, charge -4, SMILES CCCCC/C=C/C/C=C/C[C@H](O)CC(=O)SCCN=C([O-])CCN=C([O-])[C@@H](O)C(C)(C)COP(=O)(O)OP(=O)(O)OC[C@@H]1O[C@H](N2C=NC3=C(N)N=CN=C32)[C@@H](O)[C@H]1OP(=O)([O-])[O-]
- NAD(+) (MNXM8; chebi:57540), C21H26N7O14P2, charge -1, SMILES NC(=O)C1=CC=C[N+]([C@@H]2O[C@H](COP(=O)([O-])OP(=O)([O-])OC[C@H]3O[C@@H](N4C=NC5=C4N=CN=C5N)[C@H](O)[C@@H]3O)[C@@H](O)[C@H]2O)=C1

The same reaction in each source database:
- VMH RE1526C: Nicotinamide adenine dinucleotide + 3(S)-hydroxy-5Z,8Z-tetradecadienoyl-CoA => h + Nicotinamide adenine dinucleotide - reduced + 3-oxo-cis,cis-5,8-tetradecadienoyl-CoA
- VMH RE1526M: Nicotinamide adenine dinucleotide + 3(S)-hydroxy-5Z,8Z-tetradecadienoyl-CoA => h + Nicotinamide adenine dinucleotide - reduced + 3-oxo-cis,cis-5,8-tetradecadienoyl-CoA
- VMH RE1526X: Nicotinamide adenine dinucleotide + 3(S)-hydroxy-5Z,8Z-tetradecadienoyl-CoA => h + Nicotinamide adenine dinucleotide - reduced + 3-oxo-cis,cis-5,8-tetradecadienoyl-CoA
